The interplay between the canonical Wnt/Beta-catenin pathway and IGF signaling
The Emerging Role of Insulin and Insulin-Like Growth Factor Signaling in Cancer Stem Cells. Roberta Malaguarnera, et al. Front Endocrinol (Lausanne). 2014;5:10. PMC3912738, F3

Schematic representation of the interplay between the canonical Wnt/β-catenin pathway and IGF signaling. The activation of the canonical Wnt/β-catenin pathway is triggered by the binding of Wnt ligands to FZD (frizzled) and LRP (LDL-related receptor protein) receptors on target cells. Receptor occupancy inhibits the kinase activity of the destruction complex, consisting of APC (adenomatous polyposis coli), Axin, Dsh (Disheveled), and GSK3β. As a consequence, β-catenin is uncoupled from the degradation complex and accumulates and translocates into the nucleus, where it binds LEF/TCF transcription factors. These events trigger efficient transcription of genes that are important regulators of cell proliferation, cell cycle progression, and stem cell fate. Wnt target genes include IRS-1, which, in turn, amplifies the IGF-IR/PI3K pathway and its mitogenic signals. IRS-1 contributes to β-catenin stabilization by activating PI3K pathway and inducing GSK3β inhibition. Furthermore, after IGF-I stimulation, IRS-1 partially translocates into the nucleus where it binds to and co-localizes with β-catenin, further contributing to TCF dependent transcription. β-catenin also exists in a cadherin-bound form and regulates cell–cell adhesion.

Text mining of the figure suggests these Homo sapiens genes: CTNNB1, IRS1, MTOR, GSK3B, LEF1, APC
Text mining of the figure suggests these Mus musculus genes: Ctnnb1, Mtor, Gsk3b, Myc, di, Axin2, Lef1, Apc
